RHEA:72139: estrone 3-sulfate(in) + H(+)(out) = estrone 3-sulfate(out) + H(+)(in)

Left side:
- estrone 3-sulfate [estrone 3-sulfate(1−)] (inside): CHEBI:60050; formula C18H21O5S, charge -1; SMILES C[C@]12CC[C@@H]3c4ccc(OS(=O)(=O)[O-])cc4CC[C@H]3[C@@H]1CCC2=O
- H(+) [hydron] (outside): CHEBI:15378; formula H, charge 1; SMILES [H+]
Right side:
- estrone 3-sulfate [estrone 3-sulfate(1−)] (outside): CHEBI:60050; formula C18H21O5S, charge -1; SMILES C[C@]12CC[C@@H]3c4ccc(OS(=O)(=O)[O-])cc4CC[C@H]3[C@@H]1CCC2=O
- H(+) [hydron] (inside): CHEBI:15378; formula H, charge 1; SMILES [H+]
Reaction SMILES (left to right): [H][C@@]12CCC3=C(C=CC(OS(=O)(=O)[O-])=C3)[C@@]1([H])CC[C@]1(C)C(=O)CC[C@@]21[H].[H+]>>[H][C@@]12CCC3=C(C=CC(OS(=O)(=O)[O-])=C3)[C@@]1([H])CC[C@]1(C)C(=O)CC[C@@]21[H].[H+]
Status: approved, transport across a membrane, chemically balanced.

Enzymes curated in Swiss-Prot (9 proteins, 6 organisms):
- Homo sapiens (Human): SLC47A2, Multidrug and toxin extrusion protein 2 (Q86VL8; experimental; PMID:17509534); SLC47A1, Multidrug and toxin extrusion protein 1 (Q96FL8; experimental; PMID:17509534)
- Mus musculus (Mouse): Slc47a1, Multidrug and toxin extrusion protein 1 (Q8K0H1; by similarity)
- Oryctolagus cuniculus (Rabbit): SLC47A1, Multidrug and toxin extrusion protein 1 (A7KAU2; by similarity); SLC47A2, Multidrug and toxin extrusion protein 2 (A7KAU3; by similarity)
- Pongo abelii (Sumatran orangutan) (Pongo pygmaeus abelii): SLC47A2, Multidrug and toxin extrusion protein 2 (Q5R7E4; by similarity); SLC47A1, Multidrug and toxin extrusion protein 1 (Q5RFD2; by similarity)
- Rattus norvegicus (Rat): Slc47a1, Multidrug and toxin extrusion protein 1 (Q5I0E9; by similarity)
- Xenopus tropicalis (Western clawed frog) (Silurana tropicalis): slc47a1, Multidrug and toxin extrusion protein 1 (A4IIS8; by similarity)

Literature: PMID:17509534
